Reaction: 19-Hydroxy-(9,11-epoxymethano)-prostaglandin H2 + NADP(+) + H2O = 9,11-Epoxymethano-prostaglandin H2 + O2 + NADPH
Not balanced or not checked.
Compounds:
- 19-Hydroxy-(9,11-epoxymethano)-prostaglandin H2 (MNXM165556; sabiorkM:28716)
- NADP(+) (MNXM5; chebi:58349), C21H25N7O17P3, charge -3, SMILES NC(=O)C1=CC=C[N+]([C@@H]2O[C@H](COP(=O)([O-])OP(=O)([O-])OC[C@H]3O[C@@H](N4C=NC5=C4N=CN=C5N)[C@H](OP(=O)([O-])[O-])[C@@H]3O)[C@@H](O)[C@H]2O)=C1
- H2O (WATER; mnx:WATER), H2O, charge 0, SMILES [H]O[H]
- 9,11-Epoxymethano-prostaglandin H2 (MNXM166714; sabiorkM:28717), C21H34O4, charge 0, SMILES CCCCCC(O)/C=C/C1C2COC(C2)C1C/C=C/CCCC(=O)O
- O2 (MNXM735438; chebi:15379), O2, charge 0, SMILES O=O
- NADPH (MNXM738702; chebi:57783), C21H26N7O17P3, charge -4, SMILES NC(=O)C1=CN([C@@H]2O[C@H](COP(=O)([O-])OP(=O)([O-])OC[C@H]3O[C@@H](N4C=NC5=C4N=CN=C5N)[C@H](OP(=O)([O-])[O-])[C@@H]3O)[C@@H](O)[C@H]2O)C=CC1

The same reaction in each source database:
- SABIO-RK: H+ + NADPH + O2 + 9,11-Epoxymethano-prostaglandin H2 = H2O + NADP+ + 19-Hydroxy-(9,11-epoxymethano)-prostaglandin H2

Names: unspecific monooxygenase
EC numbers: 1.14.14.1 (unspecific monooxygenase)
Source identifiers: SABIO-RK 13338
MetaNetX MNXR131958
